Possible Homo sapiens genes, matched automatically to the figure's text: IL18, MUC2, RELA, TLR2, TLR4, ITGB2, ITGAM, IFNGR1, MT-CO2, HSPB1, TIGIT, CD4, IL1B, IL6, CASP3, IL10, IL10RB, CTNNB1, NOS2, JUNB, FOS

Caption: A theoretical model for the host-parasite interaction between Neoparaomoeba perurans candidate genes and Atlantic salmon during the pathogenesis of amoebic gill disease (AGD). The pathway was generated from the differential gene expression and network analyses together with the key KEGG pathways mapped and visualized (sasa04310, sasa05168, sasa05132, hsa04151, hsa05146) for the host and the parasite. Pathogen invasion is facilitated by degradation of host mucus and epithelia. To maintain a pathogen friendly environment on the gill N. perurans releases factors to decrease ammonia and reactive oxygen species released by the host. Actin rearrangement of the pathogen and the host facilitates attachment. Virulence factors are modulated by the pathogen master two component PhoPQ virulence regulatory system. Downregulation of the host wnt, Ap-1 and PI3K/Akt signaling pathways supports pathogen immune evasion, proliferation, and survival. The Th1/17 cell differentiation pathway is upregulated inducing innate and adaptive immune responses in the host. NP signifies N. perurans genes, upregulated genes are green, downregulated brown, not differentially expressed are white, italicized genes were not identified in our dataset. CASP3, caspase-3; COL, collagen (various); cox2, cyclooxygenase 2; ctnnb1, β-catenin; FN, fibronectin; FOS, fos; FZD, frizzled; HAAF, hemagglutinin/amebocyte aggregation factor-like; HSPB1, heat shock protein beta-1-like; HVEM, tumor necrosis factor receptor superfamily; IFNGR1, interferon gamma receptor 1; il10, interleukin 10; IL10RB, interleukin-10 receptor subunit beta-like; IL12, interleukin-12; IL1R1, interleukin-1 receptor type 1-like; IL1β, interleukin-1 beta; IL6, interleukin-6; IL8, interleukin 8; ITGAM, integrin alpha-X-like; ITGB2, integrin beta-2; JUNB, junb; LAM, laminin; LIGHT, tumor necrosis factor ligand superfamily; mhci, major histocompatibility complex class I; MHCII, major histocompatibility complex class II; MUC2, mucin-2-like; NFκB1, nuclear factor NF-κ-β p105 subunit-like; NOS2, nitric oxide synthase 2; NpACA1, prokumamolisin activation domain containing protein; NpAPRA, AprA protease; NpCBP, cathepsin-B; NpHCP, hybrid cluster protein; NpMADS, MADS-box transcription factor; NpPHB, prohibitin; NpPhoPQ, PhoPQ-activated pathogenicity-related protein; NpSNF7, vacuolar sorting protein SNF7; NpSPP, signal peptide peptidase; NpV-ATPase, vacuolar proton ATPase; NpPAK, p-21 activated kinase; Nppka, protein kinase A; NpPKC, protein kinase C; pge2, prostaglandin E2; PI3K, phosphatidylinositol 3’-kinase; RELA, putative transcription factor p65 homolog; SFRP, secreted frizzled-related protein; TGFβ, transforming growth factor beta; TIGIT, T-cell immunoreceptor with Ig and ITIM domains; TLR2/4, toll-like receptor 2 and 4; tnfa, tumor necrosis factor alpha; WNT, protein Wnt; ZAP, zinc finger antiviral protein.
Paper: Host-Parasite Interaction of Atlantic salmon (Salmo salar) and the Ectoparasite Neoparamoeba perurans in Amoebic Gill Disease. Natasha A. Botwright, et al. Front Immunol. 2021;12:672700. PMC8202022, F5
Pathway figure: Host-Parasite Interaction of Atlantic salmon (Salmo salar) and the Ectoparasite Neoparamoeba perurans in Amoebic Gill Disease
